Possible Homo sapiens genes, matched automatically to the figure's text: FBN1, CS, SKI
Possible Mus musculus genes, matched automatically to the figure's text: Fbn1, Cs, Ski

Caption: Schematic of proposed molecular mechanism of craniosynostosis and ectopia lentis phenotypes associated with ADAMTSL4, FBN1, and the TGFb pathway. (a) ADAMTSL4 is present and FBN1 is intact, TGFb ligand is tethered to fibrillin microfibrils, and the TGFb pathway is inactive. This does not cause a dysmorphic phenotype. (b) ADAMTSL4 is absent, fibrillin microfibrils are disintegrated leading to ectopia lentis, TGFb ligand is inappropriately released from extracellular matrix and binds TGFb receptors, and the TGFb pathway is aberrantly activated resulting in craniosynostosis. (c) ADAMTSL4 is present, but FBN1 is mutated, fibrillin microfibrils are disintegrated, TGFb ligand is inappropriately released from extracellular matrix and binds TGFb receptors, and the TGFb pathway is aberrantly activated resulting in Marfan syndrome with ectopia lentis. (d) ADAMTSL4 is present and fibrillin microfibrils are intact. Activating mutations in TGFb receptors and downstream modulators of the TGFb pathway cause aberrant signaling resulting in syndromic craniosynostosis (LDS/SGS) without ectopia lentis. (created with biorender.com).
Paper: Mechanism of Disease: Recessive ADAMTSL4 Mutations and Craniosynostosis with Ectopia Lentis. Jonas Gustafson, et al. Case Rep Genet. 2022;2022:3239260. PMC8976637, F2
Pathway figure: Disease: Recessive ADAMTSL4 Mutations and Craniosynostosis with Ectopia Lentis
